FYB2 (Homo sapiens): relations recorded in Comparative Toxicogenomics Database
Pathway Commons computed the links between genes from records about chemicals. Many just mean that two genes share a chemical or a treatment in the cited papers.

FYB2 has its expression controlled by NOG [PMID 27188386].
FYB2 is affected by Aflatoxin B2 alpha [PMID 30157460]; BKM120 [PMID 36139627]; N-Nitrosopyrrolidine [PMID 32234424]; O-methyleugenol [PMID 32234424]; Resveratrol [PMID 19167446]; acrylamide [PMID 32763439]; aflatoxin B1 [PMID 20106945, 27153756, 30157460]; benzo[a]pyrene [PMID 27901495, 32234424]; bis(2-ethylhexyl) phthalate [PMID 31163220]; bisphenol A [PMID 31601247]; cadmium atom [PMID 35301059]; coumestrol [PMID 19167446]; cyclosporin A [PMID 20106945, 25562108, 27989131]; cytarabine [PMID 21198554]; dorsomorphin [PMID 27188386]; fulvestrant [PMID 31601247]; methylmercury chloride [PMID 26272509, 28001369]; paracetamol [PMID 21420995]; perfluorooctane-1-sulfonic acid [PMID 27153767]; sodium arsenite [PMID 29301061]; sotorasib [PMID 36139627]; trametinib [PMID 36139627]; trichostatin A [PMID 24935251, 26272509, 27188386]; triclosan [PMID 30510588]; urethane [PMID 28818685].
FYB2 is affected by valproic acid [PMID 24383497, 26272509, 27188386, 28001369, 29154799]; vorinostat [PMID 26272509, 27188386].